Pathway figure: Schematic illustrating the bidirectional interplay between ferroptosis and immune-mediated inflammation
Paper: Recent advances in the interaction of ferroptosis and immune-mediated inflammation in cardiovascular disease: mechanisms and therapeutic potential. Zhihao Wang, et al. Front Immunol. 2025 Nov 27;16(NA). PMC12695618, F3

Caption: Schematic illustrating the bidirectional interplay between ferroptosis and immune-mediated inflammation. This figure depicts a self-amplifying loop underlying inflammatory tissue injury. Left: Ferroptosis promotes immune responses. Ferroptosis releases damage-associated molecular patterns (DAMPs), lipid peroxidation products (e.g., OxPLs), and free iron, which activate immune pathways such as TLR4/NF-κB and the NLRP3 inflammasome, promoting M1 macrophage polarization. Right: Immunity regulates ferroptosis. The ensuing immune response bidirectionally modulates the ferroptosis. Pro-inflammatory components (M1 macrophages and Th1 cells) exacerbate ferroptosis by inducing oxidative stress and iron overload, whereas anti-inflammatory components (M2 macrophages and Tregs) suppress ferroptosis by enhancing the antioxidant defenses. This reciprocal crosstalk forms a feed-forward loop that amplifies the cellular injury and inflammation. This figure was created using BioRender (biorender.com)
